Curated chemical-gene interactions, Comparative Toxicogenomics Database
Organism: Mus musculus

Interactions in context:
- the compound inhibits the reaction [Lipopolysaccharides results in increased expression of PTGS2] (PMID 19528508)

Compound: 2,2'-biphenol (MeSH C038764)
